Pathway figure: RNA-seq analysis revealed that LECs exhibit a highly perturbed cytokine–cytokine receptor pathway at 24 hours PCS
Paper: Lens Epithelial Cells Initiate an Inflammatory Response Following Cataract Surgery. Jian Jiang, et al. Invest Ophthalmol Vis Sci. 2018 Oct;59(12):4986-4997. PMC6188467, F1
Automatic matches of the figure's words to Homo sapiens gene names (unchecked): TNF, IL6ST, CSP2, CXCL3, LIFR, INHBB, KDR, FLT4, INHBE, AMH, FLT3, LTA, IL4, BMP2, IL9, IFNK, FAS, LEP, LEPR, IL21, IL20RB, EDA, EDAR, GH2, PRL, PRLR, TPO, MPL, PI3, LTB, IL20RA
Automatic matches of the figure's words to Mus musculus gene names (unchecked): fc, Tnf, Il6st, tm, Cxcl3, Lifr, Hba, Inhbb, It, Kdr, Flt4, Inhbe, Amh, Flt3, Lta, Il4, Ifna, Bmp2, Il9, Ifnk, Fas, Lep, Lepr, Il21, Il20rb, Eda, nd, Edar, Prl, Prlr, Tpo, Mpl, Ltb, Il20ra, Rig1, Rigi

Caption: RNA-seq analysis revealed that LECs exhibit a highly perturbed cytokine–cytokine receptor pathway at 24 hours PCS. The cytokine–cytokine receptor pathway, as defined by the Kyoto Encyclopedia of Genes and Genomes (KEGG:04060), is annotated to highlight all pathway genes that are differentially expressed in LECs at 24 hours PCS. Blue: genes downregulated in LECs at 24 hours PCS; red: genes upregulated in LECs at 24 hours PCS.
